Organism: Homo sapiens

Steps in order:

Step 1. lauroyl-CoA+FAD => 2-trans-Dodecenoyl-CoA+FADH2
ACADL in the mitochondrial matrix dehydrogenates lauroyl-CoA to form trans-dodec-2-enoyl-CoA. (Krane & Beinert 1956; Kelley 1992).
Inputs: FAD + H+ + LAU-CoA
Outputs: 2-trans-Dodecenoyl-CoA + FADH2
Compartment: mitochondrial matrix
Catalysed by: ACADL tetramer, acyl-CoA dehydrogenase activity (EC 1.3.99.3)
Where:
  LAU-CoA = lauroyl-CoA(4-)
  2-trans-Dodecenoyl-CoA = trans-dodec-2-enoyl-CoA(4-)
  ACADL tetramer = complex of 4 ACADL
Evidence (PubMed): 13295225, 1540149
Follows, from another pathway: 3-Oxotetradecanoyl-CoA+CoA-SH => Lauroyl-CoA + acetyl-CoA
Followed by: step 2
Leads on, in another pathway, to: Reducing equivalents from beta-oxidation of fatty acids transfer to ETF

Step 2. 2E)-dodecenoyl-CoA + H2O => (3S)-3-hydroxydodecanoyl-CoA
ECHS1 in the mitochondrial matrix hydrates trans-dodec-2-enoyl-CoA to form (S)-3-hydroxylauroyl-CoA (Stern & Del Campillo 1956).
Inputs: 2-trans-Dodecenoyl-CoA + H2O
Outputs: (S)-3-hydroxylauroyl-CoA
Compartment: mitochondrial matrix
Catalysed by: ECHS1 hexamer, enoyl-CoA hydratase activity (active unit: ECHS1) (EC 4.2.1.17)
Where:
  ECHS1 hexamer = complex of 6 ECHS1
Evidence (PubMed): 13295248
Followed by: step 3

Step 3. (S)-3-Hydroxydodecanoyl-CoA+NAD => 3-Oxododecanoyl-CoA+NADH+H
HADH in the mitochondrial matrix dehydrogenates (S)-3-hydroxylauroyl-CoA to form 3-oxolauroyl-CoA (Vredendaal et al. 1996).
Inputs: (S)-3-hydroxylauroyl-CoA + NAD
Outputs: NADH + 3-oxolauroyl-CoA + H+
Compartment: mitochondrial matrix
Catalysed by: HADH dimer, (3S)-3-hydroxyacyl-CoA dehydrogenase (NAD+) activity (EC 1.1.1.35)
Where:
  HADH dimer = complex of 2 HADH
Evidence (PubMed): 8687463
Followed by: step 4
Leads on, in another pathway, to: NADH enters the respiratory chain at Complex I

Step 4. 3-oxododecanoyl-CoA + CoA => decanoyl-CoA + acetyl-CoA
Trifunctional protein in the mitochondrial matrix converts 3-oxolauroyl-CoA to decanoyl-CoA plus acetyl-CoA (Carpenter et al. 1992).
Inputs: 3-oxolauroyl-CoA + CoA
Outputs: Ac-CoA + DEC-CoA
Compartment: mitochondrial matrix
Catalysed by: Trifunctional Protein, acetyl-CoA C-acyltransferase activity (EC 2.3.1.16)
Where:
  CoA = coenzyme A(4-)
  Ac-CoA = acetyl-CoA(4-)
  DEC-CoA = decanoyl-CoA(4-)
  Trifunctional Protein = complex of 2 HADHA, 2 HADHB
Evidence (PubMed): 1550553
Leads on, in another pathway, to: Decanoyl-CoA+FAD => trans-Dec-2-enoyl-CoA+FADH2

Members (5): ACADL, ECHS1, HADH, HADHA, HADHB

Name of the pathway: Beta oxidation of lauroyl-CoA to decanoyl-CoA-CoA
Reactome R-HSA-77310; GO: fatty acid beta-oxidation (GO:0006635)

Parent pathway: mitochondrial fatty acid beta-oxidation of saturated fatty acids

The third pass through the beta-oxidation spiral picks up where the last left off with the saturated fatty acid lauroyl-CoA and produces decanoyl-CoA. Four enzymatic steps are required starting with LCAD CoA dehydrogenase (Long Chain) activity, followed by the enoyl-CoA hydratase activity of crotonase, the 3-hydroxyacyl-CoA dehydrogenase activity of the short chain 3-hydroxyacyl-CoA dehydrogenase (SCHAD), and completed by the ketoacyl-CoA thiolase activity, present in the mitochondrial membrane associated trifunctional protein. Note that the 3-hydroxyacyl-CoA dehydrogenase activity of SCHAD is not actually limited to short chain fatty acids, in fact SCHAD has a broad substrate specificity.